Regulon: PDR1 regulon
Organism: Saccharomyces cerevisiae S288c
Source: YEASTRACT+ (part 4 of 6)
Targets: 6108 genes: 541 with DNA binding evidence, 6076 with expression evidence, 509 with both
Sign: positive means that the factor raises the gene's expression
Systematic name: YGL013C
Product: drug-responsive transcription factor PDR1

GTA1, UTR4, UTR5, MCM3, BUD16, YEL028W, RIP1, GEA2, PXP1, PMP2, GCN4, MIT1, FMP52, YER010C, BUD25, FAA2, AFG3, ISC1, GPA2, RPN3, SRB4, PRO3, YAT2, SMB1, YPT31,
FIR1, ARB1, YER039C-A, MXR1, ERG28, MEI4, ACA1, SPO73, SAP1, CAJ1, ISD11, HMF1, VHR2, ICL1, MOT2, ARG56, RNR1, YER076C, YER079W, AIM9, TRP2, UBP9, UBC6, AST2, RPS8B,
RTT105, KAP123, RPL23B, YER119C-A, GLO3, YER135C, GDI1, YER137C, YER138W-A, RTR1, MAG1, DDI1, PEA2, BUR6, SPT2, GCG1, BCK2, CCA1, BRR2, PUG1, YER189W, YRF1-2, YFL068W, YFL067W, YFL063W,
COS4, DDI3, AQY3, DAK2, YFL051C, ALR2, SEC53, FET5, YPT1, RPO41, RIM15, HAC1, GYP8, BUD27, YFL019C, SMX2, MDJ1, HSP12, YFL012W-A, WWM1, SEC4, VTC2, MSH4, NIC96, RPN11,
UBP6, YFR012W-A, GSY1, AIP5, IGD1, YFR018C, CSS2, LSB3, HIS2, ECO1, MET10, SMC2, QCR6, SAP155, KEG1, DUG1, MRX20, KGD4, PRE4, YFR057W, PAU11, YGL260W, YPS5, YGL258W-A, VEL1,
ADH4, FZF1, RTG2, RMR1, GUS1, MTO1, SHE10, OST5, MTC3, VRG4, NIF3, CLG1, SIP2, KEX1, ARO8, STR3, MND1, ATG1, YGL177W, YGL176C, ROK1, PMR1, CUP2, SUT1, YIP5,
RCK1, ARI1, AMS1, NUT1, INO80, RRT6, TIP20, HUL5, RPL1B, YGL132W, CEG1, CWC23, MET13, MON1, GPG1, COQ8, ARO5, RMD9, VPS73, RPL28, LSG1, USE1, SRM1, TOS8, VPS45,
SPC105, NUP145, NBP35, MF(ALPHA)2, YGL088W, LCL3, YGL081W, MPC1, RPL7A, YGL072C, YGL069C, NPY1, MRH4, PUS2, PYC1, SDS23, PRM8, YGL052W, TIF4632, RPT6, DST1, YGL041C, HEM2, PNC1, HOP2,
RPL24A, RPL30, CWH41, TRP5, STT3, ERG4, SCL1, PMC1, PEX31, PRP18, NMA2, YGR011W, SNU71, YGR016W, MTL1, THG1, YGR025W, YGR026W, MSP1, CAX4, YGR039W, KSS1, BUD9, YGR045C, TAM41,
TFC4, FMP48, YGR054W, ERG25, SPT4, VHT1, YGR067C, ROM1, PRP38, PAC10, TWF1, CTT1, NNF2, UTP22, TPC1, ASK10, ESP1, TEL2, MDR1, NOP7, SRB5, VMA21, VOA1, CLB1, SHY1,
YGR114C, YGR115C, SPT6, COG2, MEP1, YGR126W, YGR127W, YGR130C, PRE9, YGR137W, VPS62, ECL1, RPL24B, YGR151C, RSR1, YGR164W, CLC1, MSM1, RBG2, ATF2, OKP1, RNR4, TIM13, UBR1, BUB1,
HIP1, XKS1, FYV8, SNG1, YCH1, MVB12, SLI1, TOS2, HSV2, AMA1, BNS1, NAS6, MIC26, SPG1, BRF1, MGA1, RIE1, ENO1, MTM1, RAD2, TNA1, APL6, MES1, HUA1, TAF1,
CWC22, YOR1, BIO2, IMA1, MAL11, MAL12, YGR293C, YRF1-3, YHL050C, ARN2, PAU13, ECM34, YHL041W, VMR1, GUT1, ECM29, WSC4, AIM17, DUR3, YLF2, STE20, MRP4, OSH7, LEU5, NEM1,
STP2, VPS29, ECM12, MYO1, MAS2, YHI9, SLT2, YHR033W, PUT2, MSC7, BCD1, SRB2, INM1, YHK8, YHR049C-A, CPR2, PAN5, SSZ1, HTD2, PCL5, QNS1, PPE1, PTC7, NMD2, KSP1,
NAM8, MSR1, YHR095W, BIG1, SBE22, GRE3, GGA2, COX23, EPT1, ANS1, ARP1, YHR130C, SPL2, SPS100, YHR139C-A, YHR140W, RPL42B, YHR145C, CRP1, SPO12, SPO16, LIN1, KEL1, TDA11, MPC2,
PRP8, CTR2, FMO1, ROF1, STB5, SVP26, SSP1, PFS1, IKI1, MDM31, RPN10, SCH9, CRG1, YHR214W-A, YHR218W, YIL177C, YIL174W, YIL168W, YIL165C, NIT1, COA1, UBP7, RRD1, VPR1, SLN1,
ATG32, NDC80, SSL2, CCT2, REV7, OM45, RPL16A, ASG1, AYR1, QDR1, SDP1, SHQ1, DPH1, XBP1, SGA1, FYV10, YIL092W, AVT7, AIM19, YIL086C, SDS3, SEC28, RNR3, FIS1, EFM4,
YRB2, ARC15, YIL059C, YIL055C, YIL054W, APQ12, CST6, CAP2, BCY1, YIL032C, SSM4, YIL028W, HIS6, BAR1, PDR11, TIR3, NAS2, YIA6, CFD1, YIL001W, IST3, EGH1, PRI1, MSL1, GAT4,
VLD1, MET28, FLO11, YIR020W-A, MRS1, DAL1, DAL7, DAL3, NRE1, GTT1, YIR042C, PAU1, IMA4, HXT9, YJL215C, HXT8, CDC6, RPS14B, MNN5, ATP12, RFA3, TOH1, ASG7, ERG20, TPK1,
JJJ2, HSP150, YJL156W-A, YJL150W, DAS1, IRC9, RPS21B, LCB3, YJL132W, AIM23, YJL127W-A, SPT10, LSM1, ALB1, YJL120W, YJL107C, PAM16, LSB6, PHS1, RNR2, RRN7, MAD3, YJL012C-A, CCT8, PRE3,
MPP10, SAG1, POL31, SUI2, TDH2, YJR015W, YJR018W, RBH2, GEA1, URB2, NUP85, VPS55, TAH11, YJR056C, APS2, PTK2, CBF1, MNN14, NTA1, ARP3, YAE1, RFC2, OPI3, MOG1, MIR1,
ACF4, GRR1, BUD4, YJR096W, YUH1, AIM25, VPS25, LIH1, CPA2, YMR1, NNF1, RSM7, STE24, ATP2, ENT3, STR2, NMD5, IML1, HIR3, YJR142W, RPS4A, DAN1, AAD10, YJR157W, SOR1,
YKL225W, SRY1, URA1, DOA1, TRP3, UBA1, STE6, ADD66, PEX1, YKT6, MIA40, MST1, DPH2, CNB1, PXA2, FAT3, SPE1, LOT5, ZRT3, KKQ8, MCD4, PIR1, KDX1, APE2, YKL153W,
DBR1, SDH1, RPT1, MRP8, YKL131W, RRN3, SSH4, SBA1, YKL115C, APN1, YKL111C, HAP4, YKL107W, APE1, MTC2, YJU2, YJU3, MIF2, CYT2, SRX1, MDH1, YKL083W, VMA5, SMY1, PSG1,
STB6, OSI1, YKL070W, YET1, YKL063C, MDM35, YKL053W, SFK1, DCW1, PRI2, MMO1, SPC42, NFU1, PTM1, YKL033W-A, YKL030W, MAE1, SWD2, PUT3, CCE1, UFD4, CAP1, RPL14A, AUR1, FOX2,
FPT1, YKR012C, YPT52, ALY1, CAF4, UTH1, NAP1, FMP46, MRS4, RPS21A, KTR2, TFA2, LAS1, GPT2, BET3, YKR070W, YKR073C, MSA2, NUP133, HBS1, TGL4, PXL1, MLP1, UBP11, BAS1,
FLO10, GEX2, YLL067C, MMP1, JLP1, YLL056C, YCT1, COF1, RIX7, IRC19, GPI13, TPO1, ISA1, SSA2, POM33, YLL020C, KNS1, BPT1, LMO1, DNM1, NOC3, SSK1, LOT6, POM34, IZH3,
AAT2, RAD5, RSC58, SMF3, MLH2, TRX1, STU2, YLR046C, RPS0B, IES3, OSW2, SPT8, ERG3, MNL2, SHM2, PET309, MEF1, RGR1, LAM6, YLR076C, SRL2, ALT1, NYV1, IOC2, KIN2,
ICT1, MIM2, CDC45, SEN2, REA1, YLR108C, TML25, YLR122C, DCN1, USB1, CKI1, TIS11, NHA1, DPH6, RMP1, SMD3, GID11, ACS2, ASP3-1, ASP3-2, YLR162W, SHH4, CBF5, SKG3, HCR1,
NCW2, NMT1, HMX1, HRD3, FRE1, CPR6, IFH1, YLR225C, ECM22, YLR230W, EST1, TOP3, FAR10, VPS34, SSP120, SYM1, YLR252W, CQD2, GSY2, LCB5, YPT6, NEJ1, PDR8, BOP2, SEC22,
DCS1, ECI1, NNT1, MEC3, SEC72, GSP1, YLR297W, YHC1, ECM38, EXG1, CDA2, CDC25, ATG39, MRPL15, CDC3, BUD6, SFH1, PEX30, TMA10, JIP3, YLR345W, DIC1, TAL1, ATG33, RSC2,
SSQ1, ARC18, ROM2, ELO3, YLR374C, YLR379W, REH1, RPS29A, DUS3, YLR415C, YLR416C, VPS36, DCK1, YLR428C, IMD3, ECM30, LSM3, GMC2, HMG2, YLR460C, PAU4, YLR463C, YRF1-4, YML133C, YML131W,
COX14, MSC1, PGA3, TUB3, GTR1, NGL3, YML116W-A, ATR1, DAT1, CTK3, BUL2, CAC2, YML094C-A, PRE8, TUB1, YML084W, YML083C, ERV41, SMA2, HUG1, SML1, CYB2, SUR7, RSE1, RRN11,
YMD8, CGI121, TSA1, RPS18B, YML018C, PSP2, PPZ1, ERV25, RAD33, YML009C-A, ERG6, MIN4, YAP1, YML003W, VRL1, YPT7, MIX17, MVP1, TAF4, CLU1, SOK2, STB4, FMS1, TAP42, YMR031W-A,
RCH1, MCM1, NUP116, FAR3, STV1, YMR057C, SAM37, RNA14, MOT3, RCO1, SEC14, ISF1, SEG1, NPL6, CTF13, SNO1, SNZ1, MTG1, MUB1, LAF1, HFD1, SPC24, ASI1, YMR119W-A, PKR1,
DLT1, JLP2, RIM11, SIP5, YMR141C, RPL13B, TIF34, LDO16, YIM1, YMR153C-A, MSS11, EAR1, DDR48, YMR173W-A, PAI3, HSC82, GCV2, SGS1, SPG5, RPL36A, ICY1, CIK1, TOM40, INP1, PFK2,
GAS3, GUA1, TRS130, MTF1, RNH1, BCH1, COA6, FAA4, GAD1, GTO3, YMR253C, GFD1, TPS3, BUL1, GPI12, YKU70, NGL2, YMR294W-A, LCB1, PRC1, LIP1, UBP15, NIP1, ELP6, YMR315W,
FET4, YRF1-6, YNL337W, SNO2, MDJ2, KRE1, VNX1, HXT14, PHA2, ATP11, EMW1, MRPS18, BXI1, RIM21, MSB3, MRPL10, PRM1, BOR1, GOR1, TOF1, LYP1, PIK1, IST1, POL2, ORC5,
TEX1, MRPL17, NRD1, ZWF1, NAR1, YTP1, YNL235C, BNI4, PDR16, JJJ1, ALG9, PPN2, RAP1, PEX17, RRG9, MER1, YNL208W, YNL203C, NNR1, CHS1, KAR1, MRPL19, NPR1, MRPL22, TDA7,
NOP13, SKO1, RPL42A, YGP1, AAH1, YNL140C, EAF7, FPR1, YNL134C, TOM22, CPT1, TEP1, ESBP6, TOM70, NCS2, DMA2, YNL115C, DBP2, YAF9, INP52, LEU4, PHO23, SAL1, PMS1, TPM1,
MLF3, LAT1, RPL9B, ARP5, POR1, VAC7, ALG11, LAP2, BOP3, KTR5, SAM50, SSN8, FAP1, ARK1, YNL019C, PUB1, LST8, MRP7, DOM34, CIT1, YNR001W-A, VPS27, LRO1, CSE2, URK1,
RCF2, MRPL50, MPP6, YNR025C, SEC12, ALG12, SSK2, HUB1, SOL1, ZRG17, AGA1, FPK1, MSO1, POP2, ESF2, BIO5, MNT4, PUL4, YNR068C, BSC5, HXT17, AIF1, COS10, YOL166C, YOL162W,
YOL159C-A, HXT11, HPF1, ZPS1, YOL150C, DCP1, NOP8, RRP40, YOL134C, HRT1, GAS4, ALR1, TRM13, SMF1, RPL18A, MCH4, SKM1, ZEO1, INO4, WSC3, ITR2, SDD3, HMI1, MPD2, MHF1,
PHM7, ATG34, BRX1, DSC2, NUF2, MET22, GPD2, THI20, PSH1, DDR2, GAL11, RRT8, LDS2, PRE6, YOL036W, SMC5, OPI10, SIL1, DIS3, ESC8, CMK2, PLB3, PHO80, YSP3, YOR008W-B,
YOR013W, ROD1, STI1, CIN5, CKB2, YOR041C, CUE5, IRC23, STD1, YOR055W, NOB1, ASE1, MSA1, VPS5, VAM10, GYP1, NRT1, YOR072W, TGL5, YOR082C, YVC1, NUP1, KTR1, RAS1, OST2,
YOR105W, LEU9, CEX1, RPT5, GCY1, PFY1, LEO1, ADE2, BAG7, IRC14, THI80, YOR146W, RPB2, PUP1, MTR10, YRR1, RPS28A, YOR170W, DCS2, HEM15, LAS17, YOR186W, IES4, SPR1, ULS1,
THI72, SLK19, HIS3, YOR203W, SPR2, STE13, RCN2, ODC2, YOR225W, ISU2, HER1, WTM1, DFR1, HES1, PUS7, CLP1, TMA16, RPT4, RBL2, YOR268C, FSF1, CAF20, YOR277C, HEM4, FSH3,
RDL2, RRP36, YOR289W, SNF2, YOR296W, YOR302W, RRG7, MCH5, YOR325W, SNC2, PDR10, SCD5, YOR333C, MRS2, KRE5, YOR342C, TYE7, MNE1, TFB6, GDS1, CIR2, PIP2, YOR365C, RAD17, RPS12,
NDD1, ALD4, AMF1, FIT2, FIT3, YOR385W, FDH1, YOR392W, PAU22, YPL278C, YPL277C, ATP15, PLC1, DIP5, YPL264C, YPL261C, CUB1, YAH1, ATG41, SRP68, HSP82, SUI3, FLC1, CBP3, THI6,
TPK2, OXR1, NAB3, GUP2, MF(ALPHA)1, UIP4, YPL185W, TRE1, OYE3, MRX4, YPL162C, PEP4, RRD2, UME1, GIP3, YPL136W, RPL5, SPO19, TAF14, TBF1, HHO1, SPC29, TFB2, MRP51, YPL113C,
CAR1, GDE1, YPL102C, ELP4, ATG21, SEC62, SSU1, GLR1, RPS6A, YPL088W, GPI2, GCR1, UBP16, YPL071C, MUK1, YPL068C, ALD6, MFM1, KTR6, ARL3, MNN9, DIG1, SSN3, SRL4, SVL3,
PHO85, TRM44, ERG10, RMI1, MET12, ECM23, ULP1, HST2, RET3, RQC2, LSP1, ULA1, AIM45, REC8, HAA1, RPA135, DSS4, RLF2, ATH1, APL4, CSR2, ARP7, VMA13, TIP41, PUF2,
RPL43A, TAH18, ATG11, SMK1, SEC8, YPR059C, JID1, UBA3, ISA2, MRL1, TEF1, YPR084W, SRP54, YPR089W, YPR092W, ASR1, SYT1, TMH18, YPR099C, MRPL51, PRE2, YTH1, ALE2, RGC1, YPR123C,
RPS23B, SPN1, TAZ1, YPR142C, ASN1, YPR146C, NCE102, MAY24, PIN3, NCA2, TDA6, CUR1, GPH1, MRP2, NUT2, PRP4, HDA3, AOS1, DPM1, GDB1, SKI3, OPT2, SGE1, ARR2, YPR202W,
YPR203W, BI2, Q0255, Q0297, BDH1, YAL056C-A, GPB2, PEX22, OAF1, YAL042C-A, CDC19, RBG1, FUN19, SNC1, MYO4, SAW1, FUN26, FUN30, LDS1, TPD3, DEP1, CYS3, MDM10, FUN14, SSA1,
YAL004W, VPS8, RFA1, SEN34, KIN3, UIP3, DFP2, YAR030C, YAT1, SWH1, YAR062W, YAR068W, PHO11, IMD1, YBL109W, SRO77, PKC1, RTG3, ECM21, BRN1, YBL094C, ROX3, MRP21, TEL1, CDC27,
NUP170, SSA3, YBL071C, UBP13, SHP1, YBL053W, MOH1, RRT1, ECM13, FUI1, PRE7, POL12, STU1, RIB1, HEK2, PET9, YBL029C-A, RPL19B, LSM2, PIM1, HAP3, PEP1, SCT1, UGA2, DSF2,
GRX7, GAL1, CHS3, SCO2, CDS1, RKM3, RPL4A, CSG2, ATP3, FIG1, FAT1, CST26, QDR3, RPS11B, YBR051W, RFS1, PRP6, MRX18, ORC2, YBR062C, ALG14, YBR071W, RDH54, RPG1, UBC4,
RPL19A, RFC5, KHA1, TOK1, DPB11, ARG3, EXO70, ARG2, YJL070C, YJL068C, MPM1, ZAP1, PEP8, CHM7, AIM22, GYP6, YJL043W, NSP1, LOH1, SNX4, HCA4, YPL276W, FDH2, YAR009C, YCL074W,
YCL075W, YBL005W-B, YDR316W-A, LYS20, YER160C, YER138C, YFL002W-A, YIL082W-A, YJR028W, YLR157C-B, LYS21, YLR410W-A, YML039W, YML040W, YNL284C-A, YOL103W-B, YOR142W-B, YOR343W-B, YRF1-8, YPL257W-B, YPR158C-D, YPL060C-A, YPR137C-B, YPR137C-A, YPR158C-C,
YBL101W-B, YDR210C-D, YDR261C-D, YDR261W-A, YML045W-A, YMR050C, YPR158W-B, YKR035C, YLL047W, YLL044W

Microarray analysis - WT vs TF Deletion (indirect evidence; Salin 2008, PMID 18627600). Strain BY4742. Condition: Grown in YPD medium at 30 ºC to and A600 of 0.5. Sodium selenite (1 mM) treatment for 40 min. Transcription factor gene deletion. Genes positively regulated (2383):
YAL066W, YAL064W-B, YBR089W, NHP6B, YBR090C, PHO5, RXT2, YBR096W, VPS15, FES1, EXO84, YBR103C-A, VID24, SND3, ALG1, YSA1, LYS2, YBR116C, MRPL36, YBR124W, TPS1, VMA2, CKS1, MEC1, MAK5,
SUP45, MRPS9, YSW1, APD1, CNS1, SLI15, ICS2, AMN1, CDC28, TYR1, POP7, SMY2, SWD3, ECM31, YBR178W, DTR1, SMP1, YBR184W, PCH2, YBR191W-A, AIM4, MSI1, YBR197C, COS111, LDH1,
KTR3, AME1, MET8, ATG12, YBR220C, TDP1, YBR225W, MCX1, DAD3, VHC1, ABD1, AAG1, ERT1, THI2, YBR242W, ALG7, ENP1, HIS7, SPO23, MRPS5, DUT1, POP4, SHG1, TAE1, TSC10,
REI1, SLM6, BIT2, HSM3, UBX7, CHK1, PPS1, YBR277C, DPB3, DUG2, YBR284W, APM3, SNF5, PCA1, MAL33, YCL076W, VBA3, YCL068C, HMLALPHA2, HMLALPHA1, MRC1, KRR1, SPB1, APA1, EMC1,
MGR1, YCL042W, GLK1, GID7, SRO9, GRX1, HIS4, FUS1, FRM2, YCL023C, KCC4, BUD3, STP22, LDB16, YCL002C, RER1, YCL001W-A, YCL001W-B, YCR006C, SAT4, PGK1, MAK32, MAK31, YCR022C, SLM5,
PMP1, RHB1, SYP1, RPS14A, ELO2, PHO87, YCR038W-A, MATALPHA1, TAF2, BUD23, THR4, PWP2, YIH1, TAH1, BUD31, ATG15, CPR4, RSA4, SSK22, ERS1, TRX3, CSM1, KIN82, MSH3, YCR097W-A,
GIT1, YCR099C, EMA35, ADH7, COS7, HXT15, THI13, LRG1, AIM6, YPD1, MFG1, PTP1, HO, SHS1, HBT1, PRR2, NOP6, SHR3, YDL211C, UGA4, NHP2, TRM8, MGT1, GGC1, ASF2,
YDL196W, RPL35A, UFD2, YDL185C-A, VMA1, RPL41A, MRX19, AIT1, YDL177C, DLD1, GLT1, UGA3, NRP1, CDC36, DHH1, STE7, YDL158C, DMO2, CLB3, SAS10, RPC53, NOP14, COP1, BPL1, RPO21,
SCM3, ARF2, SRF1, RPP1B, VCX1, CDC48, HNT1, SNA4, EXP1, CYK3, IWR1, NSE4, QRI7, DUN1, RPN6, YDL094C, PMT5, NUR1, YDL086W, RPS16B, RPL13A, MDH3, VAM6, RPL31A, YET3,
YDL068W, UBC9, RPS29B, TSR1, USO1, PBP4, SLC1, LHP1, KNH1, STP4, SIT4, NPC2, MRP10, FAD1, PRP11, SIR2, YDL041W, YDL038C, BSC1, PUS9, YDL032W, DBP10, PRP9, MPS1, MRX9,
YDL026W, GPM2, TSC13, YDL009C, RPT2, ATP16, MCD1, RMD1, NTH1, YRB1, RAD57, YDR010C, SNQ2, RPL4B, PSF1, DAD1, SES1, REG1, CPP3, EHD3, ENA2, HEM13, BAP3, CDC34, PST1,
EMC10, UBC5, MAK21, YDR061W, LCB2, AIM7, OCA6, DOS2, IPT1, SNF11, PPH3, PDC2, RRP8, SLU7, RLI1, YDR094W, YDR095C, MSH6, ARX1, ARP10, ALT2, PDS1, YDR114C, TRM1, KIN1,
YDR124W, FIN1, MRX16, VPS61, RGP1, MTQ2, DOP1, SAN1, MKC7, YDR149C, NUM1, YDR154C, RPA14, HOM2, ACL4, TRM82, HMO1, CSN9, SCC2, PLP1, ATC1, CCT6, HST4, NUP42, REF2,
CAB5, YDR199W, VPS64, COQ4, EBS1, MSS4, GCD6, UPC2, ADR1, RAD9, HTB1, HTA1, PCF11, COX20, LYS4, FMN1, MRPL7, SEC26, SNU56, AMD2, PRP28, MNN10, VHS1, YDR248C, YDR250C,
PAM1, MET32, CTA1, YDR262W, DIN7, HEL2, CCC2, GLO2, PMP3, PHM6, DPP1, MGP12, YDR290W, SUR2, BFR2, GPI11, RSC3, PFU1, SUM1, TFB1, IPK1, HIM1, SWA2, DAD4, PEP7,
YCG1, YSP2, UBX5, MSN5, YDR338C, YDR340W, HXT7, HXT6, SVF1, TRP4, BCP1, CDC40, ESF1, YPR1, PHO92, ARH1, NKP1, EFT2, SAC7, UBA2, IAT4, SPT3, RPT3, HPT1, DIT1,
RPB7, PDR15, ADE8, SIZ1, RRP17, YDR413C, ERD1, RPL12B, HKR1, CAD1, BNA7, TIF35, CYM1, YDR431W, NPL3, GPI19, LRS4, APT2, SSN2, YDR444W, ECM11, RPS17B, ADA2, UTP6, PPN1,
GUK1, YDR455C, SPP41, RMT2, PKH3, YDR467C, TLG1, VPS72, IZH1, MZM1, VPS3, PUF6, ITR1, LCD1, SAM2, GIN4, YDR509W, SDH7, EMI1, YDR514C, EMI2, YDR521W, RBA50, HLR1, QCR7,
KRE28, PAD1, PAU10, YDR544C, YEL075W-A, YEL073C, DSF1, YEL068C, SIT1, PCM1, AFG1, TCA17, IES6, GDA1, YEF1, UTR2, ANP1, SPF1, ECM10, YEL025C, URA3, PXP1, MMS21, EAF5, NPP2,
UBC8, GLC3, GCN4, WBP1, IRC22, MNN1, NUG1, TMA20, NTF2, TIR1, PRP22, BUD25, BIM1, AFG3, SPC25, ISC1, SBH2, GCD11, CHO1, SMB1, CHZ1, FIR1, ZRG8, YER034W, ARB1,
PHM8, KRE29, YER039C-A, YEN1, MXR1, MEI4, ACA1, SAP1, TPA1, JHD1, HOM3, RPL34A, PCL6, FCY21, THO1, VHR2, RRT13, RGI1, MOT2, ARG56, VTC1, ALD5, YOS1, ICP55, SER3,
GET2, AIM10, DOT6, PTC2, TSC11, AIM11, RAD51, SHC1, YER097W, UBP9, PRS2, UBC6, SSA4, GLE2, KAP123, SPR6, RPL23B, SHO1, AVT6, YER119C-A, SCS2, GLO3, DSE1, RSP5, NSA2,
LCP5, YER135C, YER137C, YER138W-A, EMP65, DDI1, LSM5, PET122, GCG1, CHD1, ADK2, ECM32, DMC1, ISC10, FMP10, YER186C, YER188W, YFL064C, SNO3, AAD16, AGP3, DAK2, YFL051C, RGD2, SEC53,
OTU1, LAM5, ACT1, TUB2, RIM15, YFL032W, CAF16, EPL1, GAT1, YFL015C, CDC4, VTC2, SPB4, DEG1, YPI1, DCV1, YFR012W-A, SMC2, RPL29, PHO4, CDC26, RSC8, IRC5, SAP155, RMD8,
RET2, RPN12, HXK1, YFR054C, IRC7, MNT2, ADH4, ZRT1, RTG2, RMR1, ZIP2, RAI1, GUS1, DOC1, YGL239C, HAP2, ADE57, SEC15, OST5, VRG4, NIF3, YGL214W, NCS6, YPT32, MIG2,
SIP2, CHC1, YGL204C, ARO8, EMP24, GCN1, IME4, CDC55, RPS26A, YGL188C, TPN1, YGL185C, YGL182C, MPT5, ROK1, CUP2, YGL165C, AIM14, YGL159W, RCK1, PEX14, ARO2, RPL9A, RRT6, HUL5,
YGL140C, FLC3, YGL138C, ITC1, SNT2, RSM23, CWC23, SCS3, RPS2, NAB2, PRP43, YGL118C, YGL108C, RMD9, YGL102C, YGK1, SEH1, TOS8, PAN2, NUP145, LIF1, YGL088W, MIY3, YGL081W, KXD1,
YGL074C, AFT1, RPB9, SGF73, ALG2, MRH4, PUS2, OLE1, ERV14, MST27, TYW3, RIM8, RNA15, DST1, YGL042C, HEM2, YGL039W, OCH1, VIR1, HOP2, RPL30, CGR1, SCW11, CWH41, TRP5,
ALK1, CKB1, ATE1, PUF4, PDR1, ERG4, LEU1, COG7, RPN14, CDH1, ERP6, ERG26, CUL3, TFG2, PRP18, ECT1, SEC9, SNU71, MSB2, EAT1, YGR026W, RPS25A, MSP1, IMO32, GSC2,
TIM21, RPL26B, YGR035C, ACB1, BUD9, MTE1, UFD1, SCM4, YGR051C, PEF1, SPR3, ERG25, ADE6, YGR064W, VHT1, GID10, YGR067C, PRP38, YGR079W, TWF1, SLX9, TOM20, GCD2, RPL11B, PIL1,
PDC6, CTT1, NNF2, UTP22, DBF2, VAS1, RRP46, TPC1, SRB5, CLB1, CLB6, YGR111W, DAM1, YGR114C, SPT6, YGR117C, NUP57, MEP1, PPT1, VSB1, YGR127W, UTP8, SYF2, YGR130C, FHN1,
LSB1, BTN2, SKN1, THI4, ENP2, NAT2, RPL24B, CCM1, RSR1, NSR1, YGR164W, CLC1, PUS6, PSD2, CBP4, YGR176W, ATF2, PBP1, YGR182C, QCR9, TYS1, HGH1, PDX1, FYV8, PMT6,
SER2, TRX2, YGR210C, ZPR1, GPI1, CCH1, CRM1, DIE2, SMI1, PHO81, YGR237C, YAP1802, YGR242W, LSC2, RIE1, NOP19, GCN5, ENO1, RAD2, APL6, BUD32, SAY1, MES1, YGR265W, YGR266W,
SLH1, YGR273C, RNH70, CWC22, PXR1, BGL2, UPA1, ZUO1, BIO2, IMA1, YGR293C, PAU12, PXP3, DFP4, ECM34, ARN1, CBP2, MUP3, SBP1, GUT1, GOS1, ECM29, OCA5, RIM101, YHL026C,
RIM4, NPR3, SPO11, OTU2, PRS3, ETP1, YHL008C, STE20, SHU1, RPL14B, OSH7, LEU5, STP2, SOD2, TDA3, RPL27A, ARD1, YSC84, YSC83, DED81, DAP2, SLT2, ERC1, BRL1, BCD1,
SRB2, DOG1, DDE1, INM1, YHR049C-A, SMF2, CIC1, YHR054C, GIC1, PAN5, RRP3, SSF1, DYS1, TRM5, PCL5, ERG7, NOP10, OSH3, QNS1, NMD2, IRE1, LRP1, KSP1, SAM35, GAR1,
MSR1, TRA1, KIC1, YPT35, TRR2, APE4, TOM71, EPT1, FUR1, ARP1, YHR130C, IGO2, SPL2, ARO9, YHR138C, SPS100, DCD1, CRP1, IMP3, SKG6, MTC6, SPO16, RTT107, LAM1, KEL1,
MPC2, SOL3, MTG2, DBP8, NMD3, ATG7, SPC97, CTR2, STB5, SVP26, GND1, PFS1, IKI1, CTF8, UTP9, RIX1, AIM18, AIM46, PPX1, RPS4B, MNL1, SCH9, SET5, BAT1, FLO5,
YHR212C, YHR214W, PHO12, IMD2, YHR219W, PAU14, CSS1, SDL1, YIL165C, SMU2, BNR1, GUT2, ESL1, MLP2, RPL40A, SLN1, NDC80, YIL141W, REV7, RRT14, KGD1, AYR1, SIM1, QDR2, QDR1,
PRM5, HIS5, YIL108W, MOB1, SHQ1, DPH1, YIL102C, XBP1, YIL100W, LYS12, RSM25, UTP25, ICE2, KTR7, RPN2, SER33, SPO22, PCI8, RPS24B, SEC6, SNP1, YIL059C, GPP1, MMF1, PCL7,
SYG1, AGE2, CBR1, APQ12, ATG45, RPB3, RPL2B, PDR11, FAA3, URM1, EPS1, BET1, SGN1, MPH1, AIM21, DSN1, GAT4, VLD1, RPR2, YIR016W, MET28, FLO11, YIR020C, SEC11, INA22,
MND2, YVH1, DAL1, DAL4, DAL3, MGA2, LYS1, HYR1, YPS6, PAU15, YIR042C, HXT9, YJL218W, IMA5, HXT8, YJL213W, OPT1, PEX2, RCY1, MBB1, PHO90, CDC6, RPS14B, RPS22A, RPL39,
MNN5, RPL17B, SWI3, YJL175W, SET2, HAL5, FAR1, SSY5, VPS35, INO1, SNA3, RPA34, IDS2, TIM17, YAK1, YUR1, TIF2, MRS3, AIM23, URA2, YJL119C, NCA3, ASF1, CCT7, UTP10,
IME2, CHS6, APS3, YJL022W, TPH3, YJL015C, CCT3, VTC4, RPC17, NOP9, CCT8, YJL007C, CTK2, SYS1, MRX12, SAG1, SUI2, GPI14, REC107, BNA1, GEA1, RAV1, VPS55, RAD7, BFA1,
KCH1, HIT1, CDC8, NTA1, RPA12, YAE1, RFC2, LIA1, TMH11, STE18, EMC2, BIR1, FIP1, RPL43B, YJR096W, YUH1, AIM25, SOD1, ADO1, RSM7, YJR114W, YJR115W, STE24, IBA57, RPS5,
YJR124C, ENT3, VPS70, EFM3, STR2, MNS1, TIM8, MET5, HIR3, IPA1, MGM101, RPS4A, YJR146W, HMS2, BAT2, YJR149W, DAL5, AAD10, THI11, SOR1, YKL222C, FRE2, DOA1, CBT1, MNN4,
PTK1, YKT6, MIA40, ACP1, DPH2, HYM1, PXA2, MTR2, PRS1, COY1, YKL177W, LST4, ZRT3, TPO5, SNU114, EBP2, TPK3, YKL165C-A, KDX1, RPS27A, YKL153W, NNR2, YKL147C, AVT3, RPT1,
RPC25, LTV1, CTK1, CMC1, YKL136W, APL2, RMA1, YKL131W, YPK1, YKL123W, DGR2, VPH2, PRR1, YKL115C, ABF1, YKL111C, KTI12, HAP4, SLD2, AAT1, SEG2, GFA1, YPF1, UTP11, CWP1,
BUD2, YKL091C, HOT13, RRP14, TEF4, VMA5, DHR2, NUP100, MPE1, NUP120, TMA19, DEF1, ASK1, PHD1, AIM26, TTI1, YKL030W, TCD2, GPX1, PAN3, CDC16, SPT23, ATP7, CCE1, UFD4,
SFT1, RPL14A, MRP17, PAP1, YKR005C, MRPL13, MEH1, TOF2, HEL1, YKR018C, VPS51, DBP7, RPC37, SPO14, YKR032W, YKR033C, GAP1, YKR040C, YKR041W, UTH1, UIP5, PLN1, HFL1, TRM2, GLG1,
PAM17, CCP1, BET3, DRE2, AIM29, ECM4, MSA2, TRZ1, SRP40, PCK1, BAS1, VBA5, YLL066C, AYT1, HSU1, JLP1, YLL054C, YLL053C, AQY2, FRE6, RPL8B, VPS13, UBI4, ENT4, YLL037W,
PRP19, YLL032C, FRA1, HSP104, SSA2, SPA2, BPT1, EMC6, PUF3, PSR1, SFI1, RTT109, DNM1, CMS1, SSL1, NSE1, RLP24, MEU1, YEH2, AAT2, YLR031W, YLR036C, PAU23, NFG1, RPS0B,
MLO50, FCF2, NRS1, OSW2, ERG3, SHM2, REX2, FRS1, RPL22A, BUD28, BMT6, PER33, SND2, PET309, FYV7, MEF1, RGR1, RFU1, BUD20, YLR076C, EMP46, EMP70, RAX2, SMC4, GEP5,
NYV1, HRT3, CHA4, APC9, CDC45, CCW12, YLR111W, SRN2, YPS3, DCN1, DIP2, ZRT2, ACE2, RKM5, RRN5, PUT1, ACF2, RMP1, SPE4, SMD3, YLR149C-A, STM1, YLR152C, RNH203, YLR156W,
YLR161W, MAS1, SEC10, DPH5, SAM1, EMG1, SKG3, ATG26, MMR1, HCR1, UPS1, NCW2, NMT1, PWP1, YLR198C, YLR202C, HMX1, HRD3, SEC13, CLB4, TUB4, COA4, CCC1, RSA3, UCC1,
BNA5, YLR232W, EST1, YLR235C, FAR10, VPS34, CSC1, GPN3, IRC20, RCK2, YEF3, SSP120, SYM1, YLR255C, HAP1, GSY2, VPS63, RPS28B, NEJ1, SEC22, YLR269C, YCS4, YLR278C, RSO55, YLR282C,
PUT7, YLR287C, GSP1, ATP14, YLR297W, HRI1, YLR302C, ACO1, STT4, YLR311C, ATG39, CDC3, SFH1, PEX30, CHS5, RPS25B, RPP0, SPO77, GAS2, CIS1, DIC1, YLR349W, LUG1, BUD8, TAL1,
ADE13, VPS38, DCR2, YLR363W-A, GRX8, YLR365W, YLR366W, ROM2, ELO3, PSY3, SMC6, VAC14, RPS29A, STE23, ATP10, CST9, AFG2, SKI2, BDF1, DUS3, YLR402W, DUS4, GAG1, BLS1, INA1,
PUN1, YLR415C, URA4, DCK1, TDA5, MAG2, IMD3, CNA1, ECM30, CAR2, RPS1A, SIR3, ECM7, YLR444C, VMA6, FPR4, YML133C, YML131W, ERO1, ERG13, TUB3, NDI1, NGL3, YML116W-A, DAT1,
YML108W, CAC2, TSL1, TAF13, YML096W, UTP14, RPM2, UFO1, ALO1, YML083C, YML082W, TDA9, DUS1, CPR3, WAR1, HMG1, RPL6A, TCB3, ERV41, SMA2, ORC1, TEM1, MFT1, OGG1, GAL80,
YML047W-A, RRN11, LFT1, NDC1, YOX1, RPS18B, APT1, TAF11, TRM9, UBX2, ERV25, RAD33, SPT5, YML009W-B, MIN4, GIS4, ANY1, HXT2, CLU1, SEC59, SOK2, UBC7, MSS1, FAR8, EIS1,
HOF1, ARP9, IMP2, MIH1, CCS1, SUB1, ARA2, ARG80, IOC4, YMR052C-A, STB2, RNA14, RIM9, KAR5, NAT4, ABF2, IRC21, YMR075C-A, NAM7, PDL32, VBA1, UTP15, CTF13, SNZ1, ATP25,
SRT1, EUC1, MED11, ASC1, YMR119W-A, NCW1, PKR1, EPO1, STO1, SAS2, ECM16, RRB1, REC114, FDO1, NDE1, TIF34, LDO16, RIM13, MME1, SIP18, ECM5, CTL1, HSC82, GCV2, SGS1,
GYL1, RPL36A, ICY1, YMR196W, VTI1, CLN1, RAD14, INP1, YMR206W, HFA1, MGL2, CEF1, SCJ1, SKY1, GUA1, TRS130, ESC1, MRPL44, TAF7, MTF1, RPS10B, BCH1, YHM2, FAA4, RKR1,
GTO3, MLO1, YMR254C, GFD1, COX7, ROY1, YMR262W, PPA2, PRP24, URA10, ZDS1, RCE1, BUL1, DSK2, PRM15, GPI12, AEP2, NGL2, HAS1, GOT1, JNM1, LCB1, PRC1, LIP1, ADE4,
YMR304C-A, GAS1, UPA2, GLC8, YMR317W, ADH6, ERR3, YNL338W, SNO2, AAD14, PEX6, EGT2, LEM3, ABH1, HXT14, PFS2, ATP11, ZIM17, KRI1, MRPS18, RPS19B, TRF5, CLA4, MON2, RIM21,
PUS4, CAF40, SEC21, WSC2, ERG24, YNL276C, TOF1, BNI1, BSC4, YIF1, ATX1, DSL1, FOL1, GIS2, TEX1, RPA49, CRS1, CWC25, SUI1, SLA2, ATG2, LAP3, YNL235C, BNI4, CSL4,
ATG4, POP1, MGS1, RRG9, SSB2, RIO2, SPS19, YNL198C, WHI3, SLZ1, YNL195C, YNL194C, YNL193W, DUG3, YNL190W, SRP1, UBP10, YNL184C, NOP13, MDG1, APC1, PSD1, BNI5, RPL42A, IGO1,
CUZ1, RPC31, PGA2, MEP2, NRK1, TEP1, NMA111, MRP35, RPC19, CYB5, NOP15, POL1, PHO23, RPS7B, YNL095C, TCB2, SAL1, SWS2, TPM1, LAT1, RPL16B, RPL9B, SUN4, GCD10, YNL058C,
OCA2, COX5A, ALG11, SLM2, YNL046W, LAP2, YIP3, YNL043C, IDH1, NCE103, HHT2, KTR5, YNL028W, SAM50, FAP1, YNL018C, PBI2, PYP1, LST8, RLP7, CIT1, ATG3, CSE2, PRP2, PHO91,
YNR014W, SMM1, TIM23, RCF2, MRPL50, CPR8, PPG1, RSM19, DBP6, COQ2, TRM112, FPK1, MSO1, LYS9, POP2, NOG2, ESF2, HOL1, BIO5, MNT4, FRE4, YNR065C, YNR066C, DSE4, YNR068C,
MAN2, YOL160W, ENB1, IMA2, HPF1, YOL153C, DCP1, NOP8, PPM2, ARG8, RTC1, GAS4, ALR1, MDH2, TRM13, HRP1, SMF1, RPS19A, PAP2, PTH4, SKM1, ZEO1, INO4, YOL106W, WSC3,
IZH4, PKH2, COQ3, TRM10, SPO21, MSH2, REX4, DSC2, SDH5, PRS5, PSH1, SPE2, GSH2, PSK2, NTG2, NGL1, RPP2A, PRE6, YOL037C, SIL1, LAG2, IFM1, TOS7, TLG2, IRC10,
YOL014W, HRD1, HTZ1, RCL1, CSI2, TOP1, IZH2, PHO80, UTP23, DNL4, TSR3, AUS1, YOR012W, ERP4, PET127, HSP10, AHC1, HST3, STI1, DFG16, GLO4, YOR041C, CUE5, RAT1, ETT1,
YOR053W, VHS3, LPL1, CYT1, VPS5, GYP1, YOR072W, BUD21, DIA2, TGL5, YOR082C, OST3, ARF3, RKI1, NUP1, KTR1, RAS1, PIN2, LEU9, TFC7, YOR111W, CIM1, TRS33, RPT5, YOR121C,
RGA1, ADE2, ORT1, YOR131C, EFT1, ARP8, MDM32, SPP2, ATG40, SLP1, ISN1, NFI1, PUP1, SEY1, SWT1, RPS28A, YOR169C, YOR170W, YRM1, MED4, LAS17, RPS30B, GSP2, TUF1, MSB1,
ULS1, TOA1, SLK19, MCA1, YOR200W, GEP3, NOC2, RET1, PTP2, NPT1, RUD3, MCT1, RPB8, HER1, WTM2, KIN4, RPL33B, IRC13, HES1, YOR238W, PUS7, YOR248W, TUM1, TMA16, CDC31,
DSE3, PAC1, FSF1, TPO4, MOD5, CAF20, HEM4, RFM1, YOR282W, YOR283W, RDL1, RDL2, MPD1, YOR289W, YOR292C, RPS10A, RRS1, BUD7, ISW2, BIL1, SLY41, YOR309C, NOP58, SPS4, SFG1,
COT1, FAA1, GNT1, LDB19, FRT1, SCD5, YOR331C, RPA43, RPA190, TYE7, PUT4, MNE1, MEK1, SOG2, YOR364W, RAD17, GDH1, YOR376W, FRE5, PHR1, YOR387C, YOR389W, HSP33, ERR1, PAU21,
YRF1-7, PAU22, HSP32, YPL277C, SAM3, KAR9, DIM1, YPL264C, KEL3, CUB1, CLN2, BBP1, HFI1, YAH1, GAL4, YPL247C, YPL245W, IQG1, CIN2, YPL238C, RVB2, VMA11, SSO1, FAS2, CET1,
NEW1, RPL1A, SAR1, BMS1, LEA1, NIP7, RKM1, PGC1, AFT2, RPL7B, APL5, NAB3, MF(ALPHA)1, MRN1, RTT10, PPQ1, CBC2, CUP9, TRE1, SPT14, MRX4, ATG29, SET6, MLH3, SVS1,
CDC60, AIM44, KIP2, YPL150W, PXA1, POC4, FRK1, YPL136W, COX11, SPC29, RNY1, IDI1, YPL114W, CAR1, GDE1, SYH1, ELP4, INA17, PNG1, SEC62, NOG1, SSU1, RPS6A, ELP3, SEC16,
SEN54, YPL080C, RPL21B, GCR1, MUK1, YPL068C, HTC1, CWC27, GRX5, SUR1, LCL1, LEE1, MNN9, DIG1, CAM1, VPS16, YPL044C, SSN3, ISM1, YPL039W, SRL4, PHO85, TRM44, ERG10, MET12,
CTF19, SWI1, HST2, CIP1, RRP12, TAF3, RET3, TFC8, LSP1, PDH1, YPR003C, AIM45, HAL1, SUT2, YPR015C, RLF2, ATP20, SDD4, EAF3, ATH1, NTO1, ARP7, GLN1, YPR044C, THP3,
YPR050C, MAK3, YPR053C, JID1, FCY1, YPR063C, ROX1, UBA3, HOS1, SPE3, MED1, LTP1, YPR077C, YPR078C, TEF1, DIB1, YPR096C, YPR099C, MRPL51, RPL11A, PRE2, FHL1, COG4, ISR1, DBF20,
PIS1, RGC1, YPR123C, CTR1, YLH47, YPR126C, ANT1, SCD6, YPR130C, NAT3, TOM5, RRP9, MEP3, LOA1, KAR3, NOC4, URN1, TDA6, SGV1, ORC4, TIF3, RHO1, JIP5, BSP1, YPR172W,
VPS4, AOS1, ATG13, RPO26, RPC82, QCR2, AQY1, HPA2, OPT2, YPR195C, SGE1, ARR1, YPR202W, Q0010, Q0032, COX1, AI2, AI3, AI4, AI5_ALPHA, COB, BI2, BI3, BI4, OLI1,
VAR1, Q0142, Q0144, SCEI, Q0182, COX3, BDH1, ECM1, CNE1, YAL056C-A, AIM2, SPC72, YAL045C, BOL1, PTA1, YAL042C-A, CLN3, FUN12, YAL034C-B, MTW1, GIP4, MAK16, LTE1, MDM10, FUN14,
YAL004W, TFC3, RFA1, SEN34, BUD14, DFP1, KTD1, DFP2, YAR030C, YAT1, SWH1, YAR053W, YAR060C, YAR061W, YAR066W, YAR070C, PHO11, IMD1, YAR075W, YBL109W, YBL107W-A, SEA4, RTG3, ECM21, BNA4,
YBL094C, ROX3, TEL1, RPL23A, ALG3, YBL081W, PET112, NUP170, ATG8, YBL077W, AAR2, KTI11, AST1, PRS4, YBL065W, YBL062W, YEL1, IAI11, PTH2, PTC3, SAS3, SEC17, ECM13, ERD2, URA7,
MRPL16, APL3, YBL036C, PET9, YBL029C-A, YBL028C, RPL19B, LSM2, NCL1, APN2, POP8, FUS3, RRN6, FMT1, SCT1, LAA2, ALK2, UTP20, HTA2, HTB2, NTH2, RER2, COQ1, GPI18, HHF1,
HHT1, YBR012C, YBR013C, GRX7, KAP104, GAL7, GAL1, POA1, SCO2, YBR027C, YPK3, CDS1, YBR032W, PDX3, CHS2, FMP23, RPS11B, REB1, REG2, YBR051W, YBR053C, YRO2, MRX18, AKL1, CNM1,
YBR064W, ECM2, NRG2, TIP1, TAT1, ALG14, HSP26, PFF1, MIS1, YBR085C-A, IST2, KHA1, DPB11, YJL086C, EXO70, ALY2, TAX4, ARP4, NET1, APQ13, SMC3, YJL070C, UTP18, YJL067W, COA3,
LAS21, ZAP1, LOG1, TIM54, MTR4, CHM7, RTT101, AIM22, SDH9, YJL043W, MHP1, TAD2, MAD2, YLL017W, YBR219C, YBL005W-B, YDR034C-C, YDR098C-A, YDR170W-A, CSH1, YDR261C-C, YEL076C, YER137C-A, YGR027W-B, YGR038C-A,
YGR038C-B, YGR109W-B, YGR109W-A, YHL009W-A, YIL080W, YIL082W-A, YJR027W, YLR035C-A, YLR157C-A, YLR227W-B, YLR227W-A, YLR256W-A, YMR045C, YNL284C-B, YOL103W-A, MIP6, YOR142W-A, YOR343W-A, YBR012W-A, YBL101W-A, AAP1, YBR012W-B, YCL020W, YDR261W-A, YHR214C-B,
YJR029W, YLR410W-B, YMR051C, YOR192C-B, YCL022C, YIL082W, YLL044W, YLR434C

Microarray analysis - WT vs TF Deletion (indirect evidence; Salin 2008, PMID 18627600). Strain BY4742. Condition: Grown in YPD medium at 30 ºC to and A600 of 0.5. Sodium selenite (1 mM) treatment for 60 min. Transcription factor gene deletion. Genes negatively regulated (1113):
TDA8, TIM12, YBR099C, FES1, AIM3, ALG1, CYC8, RAD16, PTC4, ADH5, RTC2, TBS1, CDC28, EXO5, ARL1, NPL4, UMP1, ECM31, YBR178W, RPS9B, RPL21A, KTR4, LDH1, KTR3, FTH1,
AME1, SDS24, TDP1, YBR224W, OM14, PBP2, GPX2, ISW1, DUT1, SRB6, TRS20, MTC4, HSM3, VBA2, PCA1, PAU24, MIC10, PRD1, YCL042W, GID7, LSB5, HBN1, YCL021W-A, NFS1, ILV6,
CWH36, YCP4, RVS161, POL4, MAK32, HSP30, YCR022C, SLM5, SYP1, SNT1, RRP43, MATALPHA2, PER1, TVS1, CPR4, FUB1, SRB8, CSM1, YCR090C, CDC50, HMRA2, PAU3, YDL247W-A, AAD4, ADY3,
MFG1, YDL228C, YDL221W, RRI1, GDH2, UGA4, CWC2, YCX1, RTN2, MGT1, YDL199C, GGC1, PCL9, DLD2, SFA1, CDC36, YDL162C, YDL159W-A, MSH5, COP1, SCM3, CDC53, YDL124W, NUP84, IWR1,
MSS2, NSE4, LUC7, YDL085C-A, RPP1A, MRK1, BRE1, AHK1, YET3, RAD59, MCH1, YDL032W, ARP2, RTK1, DIA3, GPD1, GPM2, RPN4, SLX5, PTC1, RCR2, SOK1, RPL4B, PSF1, ATG31,
RPS11A, PST2, MRH1, ARO3, HEM12, EMC10, YOS9, YDR061W, PAA1, SNF11, SED1, RRP1, SLU7, TVP15, SPO71, FOB1, MRX14, APC4, VBA4, TRM1, CCW22, GIR2, CDC37, HSP42, ARG82,
UBC1, PLP1, CCT6, RAV2, COQ4, PCF11, COX20, FMN1, MNN10, RMD5, RKM4, HSP78, YAP6, AKR1, PEX10, PHM6, GCN2, DPL1, MHR1, CPR5, PEX3, RQC1, HXT6, HXT3, SVF1,
PAL1, TRR1, TRP4, YDR355C, CNL1, GGA1, ESC2, YPR1, FRQ1, LSM6, RGA2, SDH6, SHE9, DIT2, DIT1, PDR15, DFM1, ERD1, PPM1, PPZ2, SSN2, RPS17B, NHX1, TOM1, MRPL28,
STP1, YDR476C, PEX29, CWC21, VPS60, RIB3, IZH1, RSM28, VPS3, PLM2, SDH7, GRX2, SLF1, EUG1, CAB1, HSP31, YEL077C, DLD3, DSF1, HXT13, CAN1, PCM1, YEL045C, GTA1, UTR4,
GEA2, GLC3, MIT1, VAB2, YEA4, FMP52, RPN3, PRO3, CHZ1, YPT31, EDC2, MXR1, ISD11, HOM3, PET117, RGI1, TDA2, YER076C, YER079W, SBH1, RAD51, AST2, RTT105, YCK3, GLC7,
EMP65, DDI1, PEA2, SPT2, RAD4, GCG1, BCK2, ADK2, TMT1, YER186C, YRF1-2, SNZ3, FET5, ACT1, YPT1, RIM15, LPD1, SMX2, NIC96, YPI1, RPN11, YFR006W, UBP6, MIC19, DCV1,
GSY1, YFR018C, CSS2, MET10, SAP155, KEG1, KGD4, PRE4, YGL262W, PAU11, VEL1, FZF1, RTG2, RMR1, PDE1, ANK1, YGL230C, SAP4, VID30, MTC3, COG1, CLG1, YGL214W, KEX1, MDS3,
YGL193C, TPN1, STR3, GTS1, ATG1, SAE2, YIP5, AMS1, YGL149W, GPI10, RPL1B, GPG1, COQ8, YGL118C, ARO5, YGL114W, YGL109W, RPL28, LSG1, SRM1, SPC105, MMS2, HSF1, ALG2, PYC1,
